PPP2R5C (protein phosphatase 2, regulatory subunit B, gamma)
Signalling relations curated in SPIKE. Organism: Homo sapiens.

- Member of: PP2A-R (family)
- Upstream: ATM activates (+) PPP2R5C by phosphorylation [Shouse 2011, PMID 21460856]
- Interacts with: PPP2R1B (IP) [PMID 16189514, 16456541]; IER3 (IP) [PMID 16456541]; PPP2R1A (IP) [PMID 17245430]; TP53 (IP) [PMID 17245430]; PPP2CA [PMID 1328865]; MAPK1 [PMID 16456541]